PAN5 (SGD:S000001105)
GO-CAM causal activity model. Organism: Saccharomyces cerevisiae S288C.

Annotated activities:
- PAN5 has 2-dehydropantoate 2-reductase activity [sequence similarity: PMID 11154694]
- PAN5 acts in pantothenate biosynthetic process [curator inference: PMID 11154694]
Other statements:
- PAN5 (located in cytoplasm) [high throughput direct assay: PMID 14562095]